MNXR146045: ATP:1-phosphatidyl-1D-myo-inositol-4,5-bisphosphate 3-phosphotransferase

Reaction: H(+) (MNXM1) + ADP (MNXM40333) + Phosphatidylinositol-3,4,5-trisphosphate (MNXM726370) = ATP (MNXM3) + Phosphatidylinositol-4,5-bisphosphate (MNXM732420)
Mass and charge balanced.
Compounds:
- H(+) (MNXM1; mnx:PROTON), H, charge 1, SMILES [H+]
- ADP (MNXM40333; chebi:456216), C10H12N5O10P2, charge -3, SMILES NC1=NC=NC2=C1N=CN2[C@@H]1O[C@H](COP(=O)([O-])OP(=O)([O-])[O-])[C@@H](O)[C@H]1O
- Phosphatidylinositol-3,4,5-trisphosphate (MNXM726370; seedM:cpd12802), C11H13O22P4*2, charge -7, SMILES [*]C(=O)OC[C@H](COP(=O)([O-])O[C@H]1[C@H](O)[C@@H](OP(=O)([O-])[O-])[C@H](OP(=O)([O-])[O-])[C@@H](OP(=O)([O-])[O-])[C@H]1O)OC([*])=O
- ATP (MNXM3; chebi:30616), C10H12N5O13P3, charge -4, SMILES NC1=NC=NC2=C1N=CN2[C@@H]1O[C@H](COP(=O)([O-])OP(=O)([O-])OP(=O)([O-])[O-])[C@@H](O)[C@H]1O
- Phosphatidylinositol-4,5-bisphosphate (MNXM732420; seedM:cpd12582), C11H14O19P3*2, charge -5, SMILES [*]C(=O)OC[C@H](COP(=O)([O-])O[C@@H]1[C@H](O)[C@H](O)[C@@H](OP(=O)([O-])[O-])[C@H](OP(=O)([O-])[O-])[C@H]1O)OC([*])=O
EC numbers: 2.7.1.153 (phosphatidylinositol-4,5-bisphosphate 3-kinase)

The same reaction in each source database:
- ModelSEED rxn06721 (ATP:1-phosphatidyl-1D-myo-inositol-4,5-bisphosphate 3-phosphotransferase; 3-phosphotransferase; ATP:1-phosphatidyl-1D-myo-inositol-4,5-bisphosphate; R04545): ATP + Phosphatidylinositol-4,5-bisphosphate = ADP + H+ + Phosphatidylinositol-3,4,5-trisphosphate
- ModelSEED rxn33105 (ATP:1-phosphatidyl-1D-myo-inositol-4,5-bisphosphate; 3-phosphotransferase; ATP:1-phosphatidyl-1D-myo-inositol-4,5-bisphosphate 3-phosphotransferase; rxn813_m): ATP + Phosphatidylinositol-4,5-bisphosphate = ADP + H+ + Phosphatidylinositol-3,4,5-trisphosphate
- ModelSEED rxn33106 (ATP:1-phosphatidyl-1D-myo-inositol-4,5-bisphosphate; 3-phosphotransferase; ATP:1-phosphatidyl-1D-myo-inositol-4,5-bisphosphate 3-phosphotransferase; rxn813_p): ATP + Phosphatidylinositol-4,5-bisphosphate = ADP + H+ + Phosphatidylinositol-3,4,5-trisphosphate
